MED6 (mediator complex subunit 6)
Signalling relations curated in SPIKE. Organism: Homo sapiens.

- Interacts with: ACO2 (IP) [PMID 16713569]; MED10 (Y2H) [PMID 17145710]; MED14 (Y2H) [PMID 17145710]; SMAD2 [PMID 12167862]; SMAD1 [PMID 12167862]; MED29 (Y2H) [PMID 17145710]; PCBP3 (IP) [PMID 16713569]; ESR2 [PMID 11867769]; MED26 (Y2H) [PMID 17145710]; CDK19 (Y2H) [PMID 17145710]; MED9 (Y2H) [PMID 17145710]; MED19 (Y2H) [PMID 17145710]